Schematic overview of gene expression within a DR1 cell in the presence of TRI
Metabolic and stress responses of Acinetobacter oleivorans  DR1 during long‐chain alkane degradation. Chulwoo Park, et al. Microb Biotechnol. 2017 Nov;10(6):1809-1823. PMC5658608, F8

Schematic overview of gene expression within a DR1 cell in the presence of TRI. The colour spectrum indicates a fold change on TRI‐ compared to SUC‐supplemented media. Metabolic pathways were determined using the kegg pathway database and blast comparisons with proteins of experimentally proven function.

Text mining of the figure suggests these Homo sapiens genes: VCAN, ENO2, FBP1, WDTC1, FANCD2, ENO3, ENO1, PTCRA, ENO4, CXCL13
